NOLC1: innate immunity interactions
Curated in InnateDB. Organism: Homo sapiens.

- APP interacts with NOLC1 (physical association). protein array, PMID 21832049
- EGR1 interacts with NOLC1 (physical association; NOLC1 dna). chromatin immunoprecipitation assay, monocyte, peripheral blood, PMID 19374776
- SUZ12 interacts with NOLC1 (physical association). anti bait coimmunoprecipitation, epithelial cell, prostate gland, PMID 24457600; affinity chromatography technology, PMID 24457600
- Ubiquitination reaction involving NOLC1 and UBB (ubiquitination reaction). ubiquitinase assay, T cell, T-lymphocyte cell line, PMID 24816145